Possible Homo sapiens genes, matched automatically to the figure's text: CGAS, IRF3, TBK1

Caption: Proposed mechanism for antiviral activity of manassantin B toward coxsackievirus B3. Once coxsackievirus B3 (CVB3) infects host cells, virus particles are uncoated from their capsid protein and subsequently release viral RNA into the cytosol. Because viral replication occurs inside replication vesicles such as intracellular organelles, host pattern-associated molecular pattern sensor proteins, such as cGAS and MAVS, cannot adequately recognise their counterpart ligand. When manassantin B is administered to CVB3-infected cells, it can suppress mitochondrial electron transport chain (ETC) complex 1 and 5. Suppressed ETC results in increased mitochondrial ROS production and shutdown of mitochondrial function. In addition, mitochondria suppressed by manassantin B release their own DNA, which may be recognised by cGAS. Mitochondrial DNA-recognised cGAS synthesises cGAMP, which serves as a secondary messenger, by conjugating ATP and GTP. cGAMP binds with STING, resulting in STING activation and TBK-1 recruitment. Phosphorylated TBK-1 phosphorylates IRF-3, which dimerises, is imported into the nucleus, and serves as a transcription factor for antiviral gene expression. Finally, viral replication can be suppressed by antiviral gene expression, which is activated by manassantin B.
Paper: Manassantin B shows antiviral activity against coxsackievirus B3 infection by activation of the STING/TBK-1/IRF3 signalling pathway. Jae-Hyoung Song, et al. Sci Rep. 2019;9:9413. PMC6599049, F6
Pathway figure: Proposed mechanism for antiviral activity of manassantin B toward coxsackievirus B3
